Organism: Homo sapiens
Category: Drug Action

Compounds and other labels in the diagram:
Scopolamine

Pathway: Scopolamine Drug Metabolism Action Pathway (PW144858)